HKDC1 (Homo sapiens): relations recorded in KEGG
Pathway Commons derived these pairs by rule from the database's reactions. Any PMIDs belong to those reactions, and may not test the pair.

HKDC1 catalyses a step that follows the step catalysed by ENTPD2; ENTPD3.
HKDC1 catalyses a step that precedes the step catalysed by CARNS1.